# Sugar efflux transporter (sotB, PA4113)

Organism: Pseudomonas aeruginosa PAO1
Location: Cell inner membrane; Multi-pass membrane protein
General function: Involved in transmembrane transport
Specific function: Involved in the efflux of sugars. The physiological role may be the reduction of the intracellular concentration of toxic sugars or sugar metabolites. Transports L-arabinose and to a lesser extent IPTG. Seems to contribute to the control of the arabinose regulon

## Metabolites
alpha-Lactose; Hydrogen ion; L-Arabinose; Melibiose

## Gene Ontology
Process: establishment of localization; transmembrane transport; transport